An enzyme

[Reaction]
  prenyl diphosphate + a 2-acylphloroglucinol = diphosphate + a 2-acyl-4-prenylphloroglucinol

[Reactions in KEGG]
  Dimethylallyl diphosphate + 2-Acylphloroglucinol <=> Diphosphate + 2-Acyl-4-prenylphloroglucinol (R11609)

[Substrates]
  prenyl diphosphate; 2-acylphloroglucinol

[Products]
  diphosphate; 2-acyl-4-prenylphloroglucinol

The enzyme described above: 2-acylphloroglucinol 4-prenyltransferase
EC 2.5.1.136
Class: Transferases > Transferring alkyl or aryl groups, other than methyl groups > Transferring alkyl or aryl groups, other than methyl groups (only sub-subclass identified to date)
Systematic name: prenyl-diphosphate:2-acylphloroglucinol 4-prenyltransferase
Also called: PT-1 (gene name); PT1L (gene name); aromatic prenyltransferase (ambiguous); dimethylallyl-diphosphate:2-acylphloroglucinol 4-dimethylallyltransferase

[Comment]
  The enzyme, characterized from hop (Humulus lupulus), acts on phlorisovalerophenone, phlormethylbutanophenone, and phlorisobutanophenone during the synthesis of bitter acids. It also acts with much lower activity on naringenin chalcone. Forms a complex with EC 2.5.1.137, 2-acyl-4-prenylphloroglucinol 6-prenyltransferase, which catalyses additional prenylation reactions. Requires Mg2+.

[Orthologs]
  2-acylphloroglucinol 4-prenyltransferase (PT1L, K21590)

[History]
  EC 2.5.1.136 created 2017

[References]
  Tsurumaru Y et al. HlPT-1, a membrane-bound prenyltransferase responsible for the biosynthesis of bitter acids in hops. Biochem Biophys Res Commun 417:393-8 (2012) PMID:22166201
  Li H et al. A heteromeric membrane-bound prenyltransferase complex from hop catalyzes three sequential aromatic prenylations in the bitter acid pathway. Plant Physiol 167:650-9 (2015) PMID:25564559
